A glycan

Properties:
* Mass: 633.6
* Composition: (Gal)1 (Glc)1 (Neu5Ac)1

Name of this glycan: 6'-Sialyllactose
KEGG glycan G00265
Also called: 6'-SL; (Gal)1 (Glc)1 (Neu5Ac)1

References:
* Mochalova L et al. Receptor-binding properties of modern human influenza viruses primarily isolated in Vero and MDCK cells and chicken embryonated eggs. Virology 313:473-80 (2003) PMID:12954214
* Kobata A. The third chains of living organisms--a trail of glycobiology that started from the third floor of building 4 in NIH. Arch Biochem Biophys 426:107-21 (2004) PMID:15158661
